A drug group

[Class]
- Antibacterial
- DG01550  Quinolone
- DG01549  Fluoroquinolone
- DG01966  Antitubercular
- Transporter substrate
- DG02857  SLCO1A2 substrate

This drug group is Levofloxacin.
KEGG drug group DG00624

[Members]
- D08120  Levofloxacin (INN)
- D00588  Levofloxacin (USP); Levofloxacin hydrate (JP19)  <JP/US>

[Comment]
- ATC code: J01MA12 S01AE05
